Relations of Homo sapiens ADH5 in Recon X, through Pathway Commons
Pathway Commons derived these pairs by rule from the database's reactions. Any PMIDs belong to those reactions, and may not test the pair.

ADH5 catalyses a step that follows the step catalysed by ACAA2 [PMID 7649996, 7775433, 7923814, 9469587, 9568246, 9819701 and 8 more]; ACADL [PMID 1047780, 8973539, 11135616]; ACADM [PMID 1047780, 2565344, 3035565, 8973539, 9819701, 11135616 and 2 more]; ACADS [PMID 2565344, 3035565, 20195903, 20490924]; ACADSB [PMID 1047780, 8973539, 11135616]; ACADVL [PMID 20195903, 20490924]; ACAT1 [PMID 676035]; ACOT2 [PMID 9153233, 10092594, 10578051, 10817395, 10944470, 11013297 and 4 more]; ACOT7 [PMID 9153233, 10092594, 10578051, 10817395, 10944470, 11013297 and 4 more]; ACOX1 [PMID 1047780, 8973539, 11135616]; ACSL1 [PMID 9784915, 10479480, 10675551, 11707336]; ACSL3 [PMID 9784915, 10479480, 10675551, 11707336]; ACSL4 [PMID 9784915, 10479480, 10675551, 11707336]; ACSL5 [PMID 9784915, 10479480, 10675551, 11707336]; ACSS1 [PMID 4326157, 11150295]; ADH1A [PMID 2296157, 4436331, 8460164, 9806434, 9823300, 11128434 and 4 more]; ADH1B [PMID 2296157, 4436331, 8460164, 9806434, 9823300, 11128434 and 4 more]; ADH1C [PMID 2296157, 4436331, 8460164, 9806434, 9823300, 11128434 and 4 more]; ADH4 [PMID 2296157, 4436331, 8460164, 9806434, 9823300, 11128434 and 4 more]; ADH6 [PMID 2296157, 4436331, 8460164, 9806434, 9823300, 11128434 and 4 more]; ADH7 [PMID 2296157, 4436331, 8460164, 9806434, 9823300, 11128434 and 4 more]; ADHFE1 [PMID 2296157, 4436331, 8460164, 9806434, 9823300, 11128434 and 4 more]; AKR1A1 [PMID 1537826, 2296157, 9823300, 12071861, 15987839]; AKR1B1 [PMID 1537826, 2296157, 9823300, 12071861, 15987839]; AKR7A2 [PMID 1537826, 2296157, 9823300, 12071861, 15987839].
ADH5 catalyses a step that follows the step catalysed by ALAS1 [PMID 2263504]; ALAS2 [PMID 2263504]; ALDH3B1 [PMID 3466164, 10424772, 12616643]; ALDH3B2 [PMID 3466164, 10424772, 12616643]; ALDH6A1 [PMID 1527093, 6418146, 10947204]; AOC1 [PMID 4436331, 8460164, 9131641, 9806434, 11128434, 11136547 and 3 more]; AOC2 [PMID 3466164, 8920635, 9653080, 15035803]; AOC3 [PMID 2296157, 3466164, 4436331, 8460164, 8920635, 9131641 and 13 more]; APRT [PMID 6014, 20958, 2296157, 4383524, 4391087, 7107625 and 7 more]; BCKDHB [PMID 2699399, 9665099]; CPT2; CRAT [PMID 3759988, 11257506]; CS [PMID 9933076, 16006620]; CYP2C18 [PMID 8110777, 9806434, 11128434, 11762128, 12592711, 15579107]; CYP2E1 [PMID 1537826, 2296157, 8853285, 9823300, 12071861, 15987839 and 1 more]; DLD [PMID 12372595, 16436377]; ECHS1 [PMID 8188708, 11580916, 20195903, 20490924]; ENPP1 [PMID 1121274, 1679347, 3194209, 6378901, 8241273]; ENTPD1 [PMID 31912, 237878, 4380255, 4436331, 7592562, 8460164 and 8 more]; ENTPD2 [PMID 31912, 237878, 4380255, 4436331, 8460164, 8981046 and 3 more]; ENTPD3 [PMID 31912, 237878, 4380255, 4436331, 7592562, 8460164 and 8 more]; ENTPD8 [PMID 31912, 237878, 4380255, 4436331, 7592562, 8460164 and 8 more]; EPX [PMID 4436331, 8460164, 9806434, 10464338, 11128434, 11762128 and 1 more]; ESD [PMID 4436331, 8460164]; GCAT [PMID 2263504, 10712613].
ADH5 catalyses a step that follows the step catalysed by GLO1 [PMID 7684374, 8449929]; GLYAT [PMID 657530, 3707752, 10079066, 10903396, 11406611]; GPX2 [PMID 4436331, 8460164, 15802613, 17015272, 17015273]; GPX4 [PMID 4436331, 8460164, 15802613, 17015272, 17015273]; GSR [PMID 4436331, 8460164, 10708558]; GSS [PMID 4436331, 8460164]; HADH [PMID 20195903, 20490924]; HADHB [PMID 7649996, 7775433, 7923814, 9469587, 9568246, 9819701 and 8 more]; HAGH [PMID 4436331, 8460164, 8550579, 15117945]; HMGCL [PMID 11129331]; HMGCS2 [PMID 7893153]; HPRT1 [PMID 6014, 20958, 2296157, 4383524, 4391087, 7107625 and 7 more]; MAOA [PMID 3466164, 8920635, 9653080, 15035803]; MAOB [PMID 3466164, 8920635, 9653080, 15035803]; MCAT [PMID 12882974]; MCCC1 [PMID 7059658]; MCCC2 [PMID 7059658]; MECR [PMID 4436331, 8460164, 9639574, 15845418, 16600197]; MLYCD [PMID 12123667, 12955715]; NAGS [PMID 7126172, 8898873, 12459178, 12594532]; NME1 [PMID 1968061, 3511062, 4436331, 8460164]; NME1-NME2 [PMID 1968061, 3511062, 4436331, 8460164]; NME2 [PMID 1968061, 3511062, 4436331, 8460164]; NME3 [PMID 1968061, 3511062, 4436331, 8460164]; NME4 [PMID 1968061, 3511062, 4436331, 8460164].
ADH5 catalyses a step that follows the step catalysed by NME5 [PMID 1968061, 3511062, 4436331, 8460164]; NME6 [PMID 1968061, 3511062, 4436331, 8460164]; NME7 [PMID 1968061, 3511062, 4436331, 8460164]; PANK1 [PMID 1121274, 1679347, 3194209, 6378901, 8241273]; PANK2 [PMID 1121274, 1679347, 3194209, 6378901, 8241273]; PANK3 [PMID 1121274, 1679347, 3194209, 6378901, 8241273]; PANK4 [PMID 1121274, 1679347, 3194209, 6378901, 8241273]; PDHA1 [PMID 12372595, 16436377]; PDHA2 [PMID 12372595, 16436377]; PDHB [PMID 12372595, 16436377]; PDHX [PMID 12372595, 16436377]; PECR [PMID 4436331, 8460164, 9639574, 15845418, 16600197]; PKLR [PMID 1968061, 3511062, 4436331, 8460164]; PKM [PMID 1968061, 3511062, 4436331, 8460164]; PTGR3 [PMID 2296157, 4436331, 8460164, 9806434, 9823300, 11128434 and 4 more]; SCD [PMID 8076640, 9620315]; SCD5 [PMID 8076640, 9620315]; SCP2 [PMID 10706581]; SDS [PMID 34392, 6151837, 7696329, 11322891, 12545200, 16951743]; SLC25A16 [PMID 14598172]; SLC7A9 [PMID 4436331, 8460164, 11076394, 11076396, 14579113]; SPR [PMID 1735445, 1988962, 2355017, 6361812, 7892212]; SUCLA2 [PMID 9765291, 13783048]; SUCLG1 [PMID 9765291, 13783048]; SUCLG2 [PMID 9765291, 13783048].
ADH5 catalyses a step that follows the step catalysed by TUBA8 [PMID 8188708, 11580916].
ADH5 catalyses a step that precedes the step catalysed by ACAA2 [PMID 7649996, 7775433, 7923814, 9469587, 9568246, 9819701 and 8 more]; ACACB [PMID 10677481]; ACADL [PMID 1047780, 8973539, 11135616]; ACADM [PMID 1047780, 2565344, 3035565, 8973539, 9819701, 11135616 and 2 more]; ACADS [PMID 2565344, 3035565, 20195903, 20490924]; ACADSB [PMID 1047780, 8973539, 11135616]; ACADVL [PMID 20195903, 20490924]; ACAT1 [PMID 676035]; ACOT2 [PMID 9153233, 10092594, 10578051, 10817395, 10944470, 11013297 and 4 more]; ACOT7 [PMID 9153233, 10092594, 10578051, 10817395, 10944470, 11013297 and 4 more]; ACOX1 [PMID 1047780, 8973539, 11135616]; ACSL1 [PMID 9784915, 10479480, 10675551, 11707336]; ACSL3 [PMID 9784915, 10479480, 10675551, 11707336]; ACSL4 [PMID 9784915, 10479480, 10675551, 11707336]; ACSL5 [PMID 9784915, 10479480, 10675551, 11707336]; ACSM1 [PMID 3297476, 11470804]; ACSS1 [PMID 4326157, 11150295]; ADH1A [PMID 2296157, 4436331, 8460164, 9806434, 9823300, 11128434 and 4 more]; ADH1B [PMID 2296157, 4436331, 8460164, 9806434, 9823300, 11128434 and 4 more]; ADH1C [PMID 2296157, 4436331, 8460164, 9806434, 9823300, 11128434 and 4 more]; ADH4 [PMID 2296157, 4436331, 8460164, 9806434, 9823300, 11128434 and 4 more]; ADH6 [PMID 2296157, 4436331, 8460164, 9806434, 9823300, 11128434 and 4 more]; ADH7 [PMID 2296157, 4436331, 8460164, 9806434, 9823300, 11128434 and 4 more]; ADHFE1 [PMID 2296157, 4436331, 8460164, 9806434, 9823300, 11128434 and 4 more]; AKR1A1 [PMID 1537826, 2296157, 9823300, 12071861, 15987839].
ADH5 catalyses a step that precedes the step catalysed by AKR1B1 [PMID 1537826, 2296157, 9823300, 12071861, 15987839]; AKR7A2 [PMID 1537826, 2296157, 9823300, 12071861, 15987839]; ALDH1A1 [PMID 2296157, 6487654, 9823300, 11762128, 12071861, 12592711 and 2 more]; ALDH1A2 [PMID 2296157, 6487654, 9823300, 11762128, 12071861, 12592711 and 2 more]; ALDH1A3 [PMID 2296157, 3466164, 6487654, 9823300, 10424772, 11762128 and 4 more]; ALDH3A1 [PMID 2296157, 3466164, 6487654, 9823300, 10424772, 11762128 and 4 more]; ALDH3A2 [PMID 2296157, 6487654, 9823300, 11762128, 12071861, 12592711 and 2 more]; ALDH3B1 [PMID 2296157, 3466164, 6487654, 9823300, 10424772, 11762128 and 4 more]; ALDH3B2 [PMID 2296157, 3466164, 6487654, 9823300, 10424772, 11762128 and 4 more]; ALDH6A1 [PMID 1527093, 6418146, 10947204]; ALDH7A1 [PMID 2296157, 6487654, 9823300, 11762128, 12071861, 12592711 and 2 more]; ALDH9A1 [PMID 2296157, 6487654, 9823300, 11762128, 12071861, 12592711 and 2 more]; APRT [PMID 6014, 20958, 2296157, 4383524, 4391087, 7107625 and 5 more]; BCKDHA [PMID 1429740, 2914958]; BCKDHB [PMID 1429740, 2699399, 2914958, 9665099]; CPT2 [PMID 1528846, 1988962, 11274214]; CRAT [PMID 3759988, 11257506]; CS [PMID 9933076, 16006620]; DBT [PMID 1429740, 2914958]; DLD [PMID 1429740, 1542694, 2914958, 12372595, 16436377]; DLST [PMID 1542694]; ECHS1 [PMID 20195903, 20490924]; ENPP1 [PMID 1121274, 1679347, 3194209, 6378901, 8241273]; ENTPD1 [PMID 31912, 237878, 4380255, 4436331, 7592562, 8460164 and 4 more]; ENTPD2 [PMID 31912, 237878, 4380255, 4436331, 8460164, 8981046 and 3 more].
ADH5 catalyses a step that precedes the step catalysed by ENTPD3 [PMID 31912, 237878, 4380255, 4436331, 7592562, 8460164 and 4 more]; ENTPD8 [PMID 31912, 237878, 4380255, 4436331, 7592562, 8460164 and 4 more]; ESD [PMID 4436331, 8460164, 12484756]; GCAT [PMID 10712613]; GGT1 [PMID 4436331, 8460164, 15469854]; GLO1 [PMID 2296157, 4436331, 7684374, 8449929, 8460164, 15987839]; GLYAT [PMID 657530, 3707752, 10079066, 10903396, 11406611]; GMPS [PMID 4073493]; GPX2 [PMID 4436331, 8460164, 15802613, 17015272, 17015273]; GPX4 [PMID 4436331, 8460164, 15802613, 17015272, 17015273]; HADH [PMID 20195903, 20490924]; HADHB [PMID 7649996, 7775433, 7923814, 9469587, 9568246, 9819701 and 8 more]; HAGH [PMID 8550579, 15117945]; HMGCS2 [PMID 7893153]; HPRT1 [PMID 6014, 20958, 2296157, 4383524, 4391087, 7107625 and 5 more]; MCAT [PMID 12882974]; MCCC1 [PMID 7059658]; MCCC2 [PMID 7059658]; MECR [PMID 4436331, 8460164, 9639574, 15845418, 16600197]; NAGS [PMID 7126172, 8898873, 12459178, 12594532]; NME1 [PMID 1968061, 3511062, 4436331, 8460164]; NME1-NME2 [PMID 1968061, 3511062, 4436331, 8460164]; NME2 [PMID 1968061, 3511062, 4436331, 8460164]; NME3 [PMID 1968061, 3511062, 4436331, 8460164]; NME4 [PMID 1968061, 3511062, 4436331, 8460164].
ADH5 catalyses a step that precedes the step catalysed by NME5 [PMID 1968061, 3511062, 4436331, 8460164]; NME6 [PMID 1968061, 3511062, 4436331, 8460164]; NME7 [PMID 1968061, 3511062, 4436331, 8460164]; OGDH [PMID 1542694]; PANK1 [PMID 1121274, 1679347, 3194209, 6378901, 8241273]; PANK2 [PMID 1121274, 1679347, 3194209, 6378901, 8241273]; PANK3 [PMID 1121274, 1679347, 3194209, 6378901, 8241273]; PANK4 [PMID 1121274, 1679347, 3194209, 6378901, 8241273]; PDHA1 [PMID 12372595, 16436377]; PDHA2 [PMID 12372595, 16436377]; PDHB [PMID 12372595, 16436377]; PDHX [PMID 1542694, 12372595, 16436377]; PECR [PMID 4436331, 8460164, 9639574, 15845418, 16600197]; PKLR [PMID 1968061, 3511062, 4436331, 8460164]; PKM [PMID 1968061, 3511062, 4436331, 8460164]; PTGR3 [PMID 2296157, 4436331, 8460164, 9806434, 9823300, 11128434 and 4 more]; SCD [PMID 8076640, 9620315]; SCD5 [PMID 8076640, 9620315]; SCP2 [PMID 10706581]; SDS [PMID 34392, 6151837, 7696329, 11322891, 12545200, 16951743]; SLC25A16 [PMID 14598172]; SLC7A9 [PMID 4436331, 8460164, 11076394, 11076396, 14579113]; SPR [PMID 1735445, 1988962, 2355017, 6361812, 7892212]; SUCLA2 [PMID 9765291, 13783048]; SUCLG1 [PMID 9765291, 13783048].
ADH5 catalyses a step that precedes the step catalysed by SUCLG2 [PMID 9765291, 13783048].
ADH5 controls consumption of (R)-S-lactoylglutathionate(1-); (R)-lactaldehyde; (R)-propane-1,2-diol [PMID 2296157, 9823300, 12071861, 15987839]; (S)-lactaldehyde [PMID 2296157, 15987839]; (S)-propane-1,2-diol [PMID 2296157, 15987839]; 3,4-dihydroxymandelaldehyde [PMID 3466164]; 3,4-dihydroxyphenylethyleneglycol [PMID 3466164]; 3-oxooleoyl-CoA; S-formylglutathionate(1-) [PMID 4436331, 8460164]; acetyl-CoA(4-); coenzyme A(4-); ethanol [PMID 11762128, 12592711, 19038239]; formaldehyde [PMID 4436331, 8460164, 9806434, 11128434, 11762128, 12592711 and 3 more]; glutathionate(1-) [PMID 4436331, 8460164]; methanol [PMID 9806434, 11128434, 11762128, 12592711]; methylglyoxal [PMID 2296157, 9823300, 12071861, 15987839]; palmitoleoyl-CoA(4-); sphinganine 1-phosphate(1-) [PMID 7575445].
ADH5 controls production of (R)-S-lactoylglutathionate(1-); (R)-lactaldehyde [PMID 2296157, 9823300, 12071861, 15987839]; (S)-lactaldehyde [PMID 2296157, 15987839]; 3,4-dihydroxymandelaldehyde [PMID 3466164]; 3,4-dihydroxyphenylethyleneglycol [PMID 3466164]; 3-oxooleoyl-CoA; S-formylglutathionate(1-) [PMID 4436331, 8460164, 12484756]; acetaldehyde [PMID 11762128, 12592711]; acetyl-CoA(4-); coenzyme A(4-); formaldehyde [PMID 4436331, 8460164, 9806434, 11128434, 11762128, 12592711]; glutathionate(1-) [PMID 4436331, 8460164]; methanol [PMID 9806434, 11128434, 11762128, 12592711]; methylglyoxal [PMID 2296157, 15987839]; palmitoleoyl-CoA(4-); sebacic acid; sphinganine(1+) [PMID 7575445]; volemitol [PMID 15060085].
ADH5 is in a complex with ALDH3A2.